MNXR145108: Ribosylpyrimidine nucleosidase

Reaction: guanosine (MNXM1103400) + H2O (WATER) = D-ribose (MNXM1108051) + guanine (MNXM733114)
Mass and charge balanced.
EC numbers: 3.2.2.1 (purine nucleosidase); 3.2.2.8 (ribosylpyrimidine nucleosidase)

The same reaction in each source database:
- BiGG GNNUC (Ribosylpyrimidine nucleosidase): Guanine + D-Ribose = Guanosine + H2O H2O
- KEGG R01677 (guanosine ribohydrolase): Guanosine + H2O <=> Guanine + D-Ribose
- MetaCyc RXN0-366 (guanosine hydrolase): guanosine + H2O => D-ribofuranose + guanine
- Rhea 30771: guanosine + H2O = guanine + D-ribose
- SABIO-RK 321: H2O + Guanosine = Guanine + D-Ribose
- ModelSEED rxn01226 (Guanosine ribohydrolase; R01677; Uridine nucleosidase; gnnuc): H2O + Guanosine = D-Ribose + Guanine
- VMH GNNUC: Water + Guanosine => D-ribose + Guanine
